Hp (MGI:MGI:96211)
GO-CAM causal activity model. Organism: Mus musculus.

Annotated activities:
- Hp acts causally upstream of or within response to bacterium [expression pattern: PMID 23012479]
- Hp acts causally upstream of or within Notch signaling pathway [direct assay: PMID 23117660]
Other statements:
- Hp (located in extracellular region) [sequence orthology: GO_REF:0000008]